TNFRSF8: pathway-derived functional interactions
Reactome functional interaction network. Organism: Homo sapiens.

- TNFRSF8 is acted on by [expression control] CTCF, SP1.
- TNFRSF8 is functionally linked, without direction, to [same complex, shared input] TNFSF8.